WAS: innate immunity interactions
Curated in InnateDB. Organism: Homo sapiens.

NCK1 interacts with WAS (physical association). experimental interaction detection, PMID 7565724; anti bait coimmunoprecipitation, myeloblast, promyelocytic leukemia cell line, PMID 7565724; affinity chromatography technology, PMID 10747096; affinity chromatography technology, PMID 12135674; affinity chromatography technology, PMID 7565724; coimmunoprecipitation, PMID 7565724; affinity chromatography technology, PMID 24287595
PLCG2 physically interacts with WAS (physical interaction). gst pull down, platelet, blood, PMID 10590061
Phosphorylation of WAS by Lyn (phosphorylation; WAS as enzyme target, Lyn as enzyme). protein kinase assay, basophil, basophilic leukemia cell line, PMID 9742969
WAS interacts with ACTN4 (physical association). coimmunoprecipitation, epithelial cell, cervical carcinoma cell, PMID 24872192
WAS interacts with ACTR2 (physical association). coimmunoprecipitation, epithelial cell, cervical carcinoma cell, PMID 24872192
WAS interacts with CSE1L (physical association). coimmunoprecipitation, epithelial cell, cervical carcinoma cell, PMID 24872192
WAS interacts with KPNA1 (physical association). coimmunoprecipitation, epithelial cell, cervical carcinoma cell, PMID 24872192
WAS interacts with KPNA2 (physical association). coimmunoprecipitation, epithelial cell, cervical carcinoma cell, PMID 24872192
WAS interacts with KPNA3 (physical association). coimmunoprecipitation, epithelial cell, cervical carcinoma cell, PMID 24872192
WAS interacts with KPNA4 (physical association). coimmunoprecipitation, epithelial cell, cervical carcinoma cell, PMID 24872192
WAS interacts with KPNB1 (physical association). coimmunoprecipitation, epithelial cell, cervical carcinoma cell, PMID 24872192
WAS interacts with NUP98 (physical association). coimmunoprecipitation, epithelial cell, cervical carcinoma cell, PMID 24872192
WAS interacts with RAN (physical association). coimmunoprecipitation, epithelial cell, cervical carcinoma cell, PMID 24872192
WAS interacts with RANBP2 (physical association). coimmunoprecipitation, epithelial cell, cervical carcinoma cell, PMID 24872192
WAS interacts with RANGAP1 (physical association). coimmunoprecipitation, epithelial cell, cervical carcinoma cell, PMID 24872192
WAS interacts with XPO1 (physical association). coimmunoprecipitation, epithelial cell, cervical carcinoma cell, PMID 24872192
WAS physically interacts with BTK (physical interaction). gst pull down, pre-B cell, pre-B leukemia cell line, PMID 10068673; coimmunoprecipitation, kidney cell line, PMID 10068673; protein kinase assay, B cell, Burkitt lymphoma cell line, PMID 10068673; protein kinase assay, basophil, basophilic leukemia cell line, PMID 9742969; anti tag coimmunoprecipitation, basophil, basophilic leukemia cell line, PMID 9742969; gst pull down, platelet, blood, PMID 10590061; pull down, PMID 8892607
WAS physically interacts with BTK (physical interaction; BTK as enzyme, WAS as enzyme target). gst pull down, pre-B cell, pre-B leukemia cell line, PMID 10068673; coimmunoprecipitation, kidney cell line, PMID 10068673; protein kinase assay, B cell, Burkitt lymphoma cell line, PMID 10068673; protein kinase assay, basophil, basophilic leukemia cell line, PMID 9742969; anti tag coimmunoprecipitation, basophil, basophilic leukemia cell line, PMID 9742969; gst pull down, platelet, blood, PMID 10590061; pull down, PMID 8892607
WAS physically interacts with GRB2 (physical interaction). gst pull down, platelet, blood, PMID 10590061; pull down, PMID 8805332; pull down, PMID 9307968
WAS physically interacts with Lyn (physical interaction). anti tag coimmunoprecipitation, basophil, basophilic leukemia cell line, PMID 9742969